Purine nucleotide biosynthesis in Salmonella newport (strain SL254)

Class: Purine metabolism

Regulator: HTH-type transcriptional repressor PurR, gene purR (SNSL254_A1540), UniProt B4T567
  Function: Is the main repressor of the genes involved in the de novo synthesis of purine nucleotides, regulating purB, purC, purEK, purF, purHD, purL, purMN and guaBA expression. PurR is allosterically activated to bind its cognate DNA by binding the purine corepressors, hypoxanthine or guanine, thereby effecting transcription repression.
